# IL18 (interleukin 18)

Organism: Homo sapiens
Source: CollecTRI2
Regulator class: other regulator or complex
Content: signed links from curated resources and from text mining of abstracts (ExTRI2); counts in brackets are statements of an increase or a decrease

Activated targets (2):
- IFNG (interferon gamma): SIGNOR (4 up, 0 down); PMID 10653850
- THBS1 (thrombospondin 1): GOA; PMID 24615654
